Auranofin
Homo sapiens, Comparative Toxicogenomics Database, MeSH D001310

Auranofin results in increased oxidation of protein:
- PPIF, TXN, TXN2 (PMID 26975474)
- PRDX3 (PMID 18789312)
- TXNRD1 (PMID 19486940)

Auranofin results in decreased activity of protein:
- DIO1 (PMID 34662569)
- PARP1 (PMID 21370912)
- TXNRD1 (PMID 18405881)
- TXNRD2 (PMID 21172426)

Auranofin results in increased expression of protein:
- CDKN1A (PMID 20542334)
- GPX1 (PMID 21355852)

Auranofin results in increased expression of mRNA:
- HMOX1 (PMID 22008538)
- TXNRD1 (PMID 19486940)

Auranofin analog binds to protein:
- ALB (PMID 16791640)

Auranofin results in increased activity of protein:
- CASP3 (PMID 15159275)

Auranofin results in decreased expression of protein:
- MCL1 (PMID 20542334)

Auranofin results in increased cleavage of protein:
- PARP1 (PMID 15159275)

Auranofin results in decreased phosphorylation of protein:
- RB1 (PMID 20542334)

Auranofin results in decreased expression of protein modified form:
- STAT3 (PMID 20542334)

Interactions in context:
- Auranofin promotes the reaction [arsenite results in increased phosphorylation of AKT1 protein] (PMID 36343453)
- BCL2 protein inhibits the reaction [Auranofin results in increased activity of CASP3 protein] (PMID 18789312)
- Auranofin promotes the reaction [TNF protein results in increased activity of CASP3 protein] (PMID 18789312)
- Auranofin results in decreased expression of and results in increased cleavage of CASP3 protein (PMID 20542334)
- Auranofin results in decreased expression of and results in increased cleavage of CASP8 protein (PMID 20542334)
- Auranofin results in decreased expression of and results in increased cleavage of CASP9 protein (PMID 20542334)
- [Auranofin co-treated with Tretinoin] results in increased expression of CEBPE protein (PMID 15159275)
- Auranofin inhibits the reaction [TNF protein results in increased activity of CHUK protein] (PMID 10820281)
- Auranofin promotes the reaction [arsenite results in increased expression of and results in increased secretion of EGF protein] (PMID 36343453)
- Auranofin promotes the reaction [[Lipopolysaccharides co-treated with Peptidoglycan] results in increased expression of GPX1 protein] (PMID 21355852)
- [Peptidoglycan co-treated with Lipopolysaccharides] promotes the reaction [Auranofin results in increased expression of GPX1 protein] (PMID 21355852)
- Auranofin promotes the reaction [arsenite results in increased activity of GSR protein] (PMID 36343453)
- HLA-DQA1 gene polymorphism results in increased susceptibility to Auranofin (PMID 11436868)
- HLA-DRB1 gene polymorphism results in increased susceptibility to Auranofin (PMID 11436868)
- Auranofin inhibits the reaction [IL1B protein affects the localization of RELA protein] (PMID 10594346)
- Auranofin inhibits the reaction [IL1B protein results in increased expression of PTGS2 mRNA] (PMID 10594346)
- Auranofin inhibits the reaction [IL1B protein results in increased expression of PTGS2 protein] (PMID 10594346)
- [Auranofin co-treated with IL6 protein] results in decreased phosphorylation of IL6ST protein (PMID 20542334)
- [Auranofin co-treated with IL6 protein] results in decreased phosphorylation of JAK2 protein (PMID 20542334)
- [Auranofin co-treated with IL6 protein] results in decreased phosphorylation of STAT3 protein (PMID 20542334)
- [Auranofin co-treated with Tretinoin] results in increased expression of ITGAM protein (PMID 15159275)
- Auranofin promotes the reaction [arsenite results in increased phosphorylation of MAPK1 protein] (PMID 36343453)
- Auranofin promotes the reaction [arsenite results in increased phosphorylation of MAPK3 protein] (PMID 36343453)
- Auranofin promotes the reaction [arsenite results in increased phosphorylation of MAPK8 protein] (PMID 36343453)
- [Auranofin co-treated with SN50 peptide] results in decreased expression of MCL1 protein (PMID 20542334)
- Auranofin promotes the reaction [arsenite results in increased expression of NFE2L2 protein] (PMID 36343453)
- Auranofin promotes the reaction [[Lipopolysaccharides co-treated with Peptidoglycan] results in increased expression of PRDX3 protein] (PMID 21355852)
- RBMS3 protein affects the susceptibility to Auranofin (PMID 36414028)
- Auranofin promotes the reaction [arsenite results in increased phosphorylation of RELA protein] (PMID 36343453)
- Auranofin inhibits the reaction [SLC22A2 protein results in increased uptake of 4-(4-dimethylaminostyryl)-1-methylpyridinium] (PMID 21599003)
- Auranofin promotes the reaction [arsenite results in increased expression of and results in increased secretion of TGFA protein] (PMID 36343453)
- Auranofin inhibits the reaction [arsenite results in increased expression of TXN protein] (PMID 36343453)
- Auranofin inhibits the reaction [arsenite results in increased expression of and results in increased activity of TXNRD1 protein] (PMID 36343453)
- Auranofin inhibits the reaction [Sodium Selenite results in increased activity of TXNRD1 protein] (PMID 19486940)
- Auranofin promotes the reaction [Sodium Selenite results in increased expression of TXNRD1 mRNA] (PMID 19486940)
- potassium tellurate(IV) promotes the reaction [Auranofin results in increased oxidation of TXNRD1 protein] (PMID 19486940)
- Sodium Selenite promotes the reaction [Auranofin results in increased oxidation of TXNRD1 protein] (PMID 19486940)
- Auranofin inhibits the reaction [Sodium Selenite results in increased activity of TXNRD2 protein] (PMID 19486940)
- Auranofin promotes the reaction [Sodium Selenite results in decreased expression of TXNRD2 mRNA] (PMID 19486940)

Effects on cell and tissue processes:
- [Auranofin co-treated with Sodium Selenite] results in increased apoptotic DNA fragmentation, in Ovary, Cell Line, Tumor (PMID 19486940)
- Auranofin results in increased apoptotic DNA fragmentation, in Ovary, Cell Line, Tumor (PMID 17320769)
- Auranofin results in increased apoptotic DNA fragmentation, in Bone Marrow, Myeloid Cells, Cell Line, Tumor (PMID 15159275)
- Acetylcysteine inhibits the reaction [Auranofin results in increased apoptotic process], in Bone Marrow, Myeloid Cells, Cell Line, Tumor (PMID 15159275)
- Auranofin promotes the reaction [TNF protein results in increased apoptotic process], in U937 Cells (PMID 18789312)
- Auranofin results in increased apoptotic process, in Ovary, Cell Line, Tumor (PMID 17320769)
- Auranofin results in increased apoptotic process, in Jurkat Cells (PMID 18789312)
- Auranofin results in increased apoptotic process, in Blood, Cell Line, Tumor (PMID 20542334)
- Auranofin results in increased apoptotic process, in K562 Cells (PMID 21699084)
- Auranofin results in increased apoptotic process, in Bone Marrow, Myeloid Cells, Cell Line, Tumor (PMID 15159275)
- BCL2 protein inhibits the reaction [Auranofin results in increased apoptotic process], in Jurkat Cells (PMID 18789312)
- MCL1 protein inhibits the reaction [Auranofin results in increased apoptotic process], in Blood, Cell Line, Tumor (PMID 20542334)
- Auranofin results in increased beta-galactosidase activity, in Breast, Cell Line, Tumor (PMID 32671444)
- Auranofin inhibits the reaction [RBMS3 protein results in increased cell chemotaxis], in MCF-7 Cells (PMID 36414028)
- Auranofin results in decreased cell chemotaxis, in Breast, Cell Line, Tumor (PMID 36414028)
- RBMS3 protein affects the reaction [Auranofin results in decreased cell chemotaxis], in Breast, Cell Line, Tumor (PMID 36414028)
- Auranofin promotes the reaction [Sodium Selenite results in decreased cell cycle], in Ovary, Cell Line, Tumor (PMID 19486940)
- Auranofin results in decreased cell cycle, in Blood, Cell Line, Tumor (PMID 20542334)
- [Auranofin co-treated with TNF protein] results in increased cell death, in U937 Cells (PMID 18789312)
- Auranofin results in increased cell death, in Tongue, Epithelial Cells, Cell Line, Tumor (PMID 38636790)
- Auranofin results in increased cell death, in Hypopharynx, Epithelial Cells, Cell Line, Tumor (PMID 38636790)
- ferrostatin-1 analog inhibits the reaction [Auranofin results in increased cell death], in Tongue, Epithelial Cells, Cell Line, Tumor (PMID 38636790)
- ferrostatin-1 analog inhibits the reaction [Auranofin results in increased cell death], in Hypopharynx, Epithelial Cells, Cell Line, Tumor (PMID 38636790)
- [Auranofin co-treated with Tretinoin] results in increased cell differentiation, in Bone Marrow, Myeloid Cells, Cell Line, Tumor (PMID 15159275)
- Auranofin promotes the reaction [Sodium Selenite results in decreased cell population proliferation], in Ovary, Cell Line, Tumor (PMID 19486940)
- Auranofin results in decreased cell population proliferation, in Ovary, Cell Line, Tumor (PMID 17320769)
- Auranofin results in decreased cell population proliferation, in Jurkat Cells (PMID 18789312)
- Auranofin results in decreased cell population proliferation, in Blood, Cell Line, Tumor (PMID 20542334)
- Auranofin results in decreased cell population proliferation, in Blood, Tumor Cells, Cultured (PMID 20542334)
- Auranofin results in decreased cell population proliferation, in K562 Cells (PMID 21699084)
- Auranofin results in decreased cell population proliferation, in MCF-7 Cells (PMID 22091836)
- Auranofin results in decreased cell population proliferation, in HT29 Cells (PMID 22091836)
- [Auranofin co-treated with Buthionine Sulfoximine] results in decreased cellular metabolic process, in T-Lymphocytes, Cell Line, Tumor (PMID 36531023)
- [Auranofin co-treated with Buthionine Sulfoximine] results in decreased cellular metabolic process, in B-Lymphocytes, Cell Line, Tumor (PMID 36531023)
- Auranofin results in decreased cellular metabolic process, in Hypopharynx, Epithelial Cells, Cell Line, Tumor (PMID 38636790)
- Auranofin results in decreased cellular metabolic process, in Tongue, Epithelial Cells, Cell Line, Tumor (PMID 38636790)
- Auranofin results in decreased cellular metabolic process, in Epithelial Cells, Tumor Cells, Cultured, Spheroids, Cellular (PMID 38636790)
- Auranofin promotes the reaction [[arsenite affects glutathione metabolic process] which results in increased abundance of Glutathione], in Urothelium, Cell Line, Transformed (PMID 36343453)
- Auranofin inhibits the reaction [Calcimycin results in increased histamine secretion mediated by immunoglobulin], in Basophils (PMID 6206106)
- Auranofin inhibits the reaction [N-Formylmethionine Leucyl-Phenylalanine results in increased histamine secretion mediated by immunoglobulin], in Basophils (PMID 6206106)
- Auranofin inhibits the reaction [Tetradecanoylphorbol Acetate results in increased histamine secretion mediated by immunoglobulin], in Basophils (PMID 6206106)
- Auranofin results in decreased histamine secretion mediated by immunoglobulin, in Basophils (PMID 6206106)
- [Omacor co-treated with Auranofin] results in increased hydrogen peroxide biosynthetic process, in Heart Atria, Myocardium (PMID 24597798)
- Auranofin results in increased lipid oxidation, in Epithelial Cells, Tumor Cells, Cultured, Spheroids, Cellular (PMID 38636790)
- [Auranofin results in increased lipid oxidation] which results in increased abundance of Malondialdehyde, in Epithelial Cells, Tumor Cells, Cultured, Spheroids, Cellular (PMID 38636790)
- ferrostatin-1 analog inhibits the reaction [[Auranofin results in increased lipid oxidation] which results in increased abundance of Malondialdehyde], in Epithelial Cells, Tumor Cells, Cultured, Spheroids, Cellular (PMID 38636790)
- Auranofin affects mannosylation, in Skin, Cell Line, Tumor (PMID 3667605)
- Auranofin affects oligosaccharide-lipid intermediate biosynthetic process, in Skin, Cell Line, Tumor (PMID 3667605)
- Auranofin promotes the reaction [[arsenite results in increased reactive oxygen species metabolic process] which results in increased abundance of Reactive Oxygen Species], in Urothelium, Cell Line, Transformed, Intracellular Space (PMID 36343453)
- Auranofin results in increased reactive oxygen species metabolic process, in Epithelial Cells, Tumor Cells, Cultured, Spheroids, Cellular (PMID 38636790)
- [Auranofin results in increased reactive oxygen species metabolic process] which results in increased abundance of Reactive Oxygen Species, in Epithelial Cells, Tumor Cells, Cultured, Spheroids, Cellular (PMID 38636790)
- ferrostatin-1 analog inhibits the reaction [[Auranofin results in increased reactive oxygen species metabolic process] which results in increased abundance of Reactive Oxygen Species], in Epithelial Cells, Tumor Cells, Cultured, Spheroids, Cellular (PMID 38636790)
- Auranofin results in decreased regulation of mitochondrial membrane potential, in Jurkat Cells (PMID 18789312)
- BCL2 protein inhibits the reaction [Auranofin results in decreased regulation of mitochondrial membrane potential], in Jurkat Cells (PMID 18789312)
- Acetylcysteine inhibits the reaction [[antimycin co-treated with Auranofin] results in increased response to oxidative stress], in Ovary, Cell Line, Tumor (PMID 17320769)
- Acetylcysteine inhibits the reaction [Auranofin results in increased response to oxidative stress], in Ovary, Cell Line, Tumor (PMID 17320769)
- [antimycin co-treated with Auranofin] results in increased response to oxidative stress, in Ovary, Cell Line, Tumor (PMID 17320769)
- [Auranofin co-treated with potassium tellurate(IV)] results in increased response to oxidative stress, in Ovary, Cell Line, Tumor (PMID 19486940)
- [Auranofin co-treated with Sodium Selenite] results in increased response to oxidative stress, in Ovary, Cell Line, Tumor (PMID 19486940)
- Auranofin results in increased response to oxidative stress, in Ovary, Cell Line, Tumor (PMID 17320769)
- Auranofin results in increased response to oxidative stress, in Jurkat Cells (PMID 18789312)
- Auranofin results in increased response to oxidative stress, in Bone Marrow, Myeloid Cells, Cell Line, Tumor (PMID 15159275)
- Auranofin affects response to stress, in Skin, Cell Line, Tumor (PMID 3667605)
- Auranofin results in decreased thioredoxin-disulfide reductase activity, in Tongue, Epithelial Cells, Cell Line, Tumor (PMID 38636790)
- Auranofin results in decreased thioredoxin-disulfide reductase activity, in Hypopharynx, Epithelial Cells, Cell Line, Tumor (PMID 38636790)
- Auranofin inhibits the reaction [RBMS3 protein results in increased wound healing, spreading of cells], in MCF-7 Cells (PMID 36414028)
